Metabolic pathways used for synthesis of NAD+ in yeast and mammals
Metabolism and Epigenetics. Ryan Janke, et al. Annu Rev Cell Dev Biol. ;31:473-496. PMC5091661, F3

Metabolic pathways used for synthesis of NAD+ in yeast and mammals. (a) The de novo NAD+synthesis pathway converts tryptophan to quinolinate (blue box), which is then converted into NAMN, a precursor to NAD+. The NAD+ salvage pathway (light brown arrows) converts NAM, one of the by-products of sirtuin-mediated deacetylation, back into NAD+. Yeast converts NAM into NAD+ through the generation of NA. (b) Mammals are able to process NA in the same manner as yeast to generate NAD+. However, the mammalian salvage pathway does not generate NA; instead, NAM is converted into NMN and then directly back into NAD+. NAD+ is consumed during the deacetylation of histones catalyzed by sirtuins. Abbreviations: NA, nicotinic acid; NaAD, nicotinic acid adenine dinucleotide; NAD+, nicotinamide adenine dinucleotide; NAM, nicotinamide; NAMN, nicotinic acid mononucleotide; NAMPT, nicotinamide phosphoribosyltransferase; NMN, nicotinamide mononucleotide; OAAR, O-acetyl ADP-ribose.

Text mining of the figure suggests these Homo sapiens genes: NAMPT, SLC25A33, FGF4, SLC17A1
